Caption: Growth factor stimulation leads to activation of receptor protein tyrosine kinases, which in turn phosphorylate adaptor proteins such as IRS1. Phospho-IRS1 then recruits the PI3K heterodimers (p85 regulatory and p110 catalytic subunits) and activates the lipid kinase activity. The activated PI3Ks convert PIP2 to PIP3. The second messenger PIP3 recruits PDK and AKT to cytoplasmic membrane, where PDK phosphorylates and activates AKT. Activated AKT phosphorylates an array of downstream targets that control cell proliferation, apoptosis and cell migration.
Paper: Targeting the protein-protein interaction between IRS1 and mutant p110α for cancer therapy. Yujun Hao, et al. Toxicol Pathol. ;42(1):140-147. PMC3916152, Figure 1
Pathway figure: Targeting the protein-protein interaction between IRS1 and mutant p110A for cancer therapy
